Caption: The proposed working module of BnaC01.CCT8 in regulating silique and seed development in rapeseed. (a) The working model of BnaC01.CCT8, which interacts with BnaA09.ARF18 to promote the accumulation of IAA, inhibit the synthesis of JA and positively regulate SL and SW. (b) The working model of BnaC01.CCT8A507V, which leads to decreased IAA and increased JA, and negatively regulates SL and SW. Dashed arrows denote putative regulatory pathways, while solid black arrows signify established regulatory pathways. Bold lines indicate enhanced effects
Paper: A chaperonin BnaC01.CCT8 contributes to silique length and seed weight by affecting auxin and jasmonic acid signalling in Brassica napus
. Zhaoyang Qu, et al. Plant Biotechnol J. 2025 Sep;23(9). PMC12392976, F8
Pathway figure: Proposed working module of BnaC01
